Pathway figure: 2-step DSB repair pathway choice model [,,]
Paper: Replication Stress, DNA Damage, Inflammatory Cytokines and Innate Immune Response. Sandrine Ragu, et al. Genes (Basel). 2020 Apr;11(4):409. PMC7230342, F4
Possible Homo sapiens genes, matched automatically to the figure's text: ATM, XRCC4, BRCA2, RAD51
Possible Mus musculus genes, matched automatically to the figure's text: Atm, Xrcc4, Brca2, Rad51

Caption: The 2-step DSB repair pathway choice model [,,]. After signalling of the DSB by ATM and MRN, the selection of the DSB repair process act in two successive steps: (1) competition between the canonical NHEJ (C-NHEJ) pathway (KU/DNA-PKcs/ligase 4-dependent) versus resection. Note that C-NHEJ is conservative for DSB repair (for review see [,]). The nuclease activity of MRE11 and CtIP favour ssDNA resection, which can then at the second alternative step (2) initiate the conservative homologous recombination (HR) versus non-conservative single-strand annealing (SSA) or alternative end-joining (A-EJ) pathways. Loading of RAD51 on resected ssDNA, by BRCA2, engages DSB repair toward HR. The RAD51 nucleoprotein filament invades the intact homologous duplex DNA, priming DNA synthesis and the intact DNA molecule is copied, creating a D-Loop.
